Pathway figure: Experimental design for functional resolution of the microbiome response to altered fiber diets
Paper: Activity-based protein profiling identifies alternating activation of enzymes involved in the bifidobacterium shunt pathway or mucin degradation in the gut microbiome response to soluble dietary fiber. Bryan J. Killinger, et al. NPJ Biofilms Microbiomes. 2022;8:60. PMC9300575, F1

Caption: Four littermates were cohabitated for 1 week before splitting into high fiber (HF) and low fiber (LF) littermate pairs. After 1 week, GI content was investigated with ABPP and multi-omics analyses. A GH2c-ABP linked resin was used to enrich proteins with metabolic or transport activities for sugar moieties from the GI proteome. Enriched proteins were then identified and quantified using mass spectrometry. The gut metagenome for each mouse was obtained via shotgun sequencing. Metabolites were analyzed via mass spectrometry. Omics measurements for the HF and LF groups were then compared.
